Curated chemical-gene interactions, Comparative Toxicogenomics Database
Organism: Sus scrofa

Interactions in context:
- 1H-(1,2,4)oxadiazolo(4,3-a)quinoxalin-1-one inhibits the reaction [ADCYAP1 protein alternative form results in decreased susceptibility to the compound] (PMID 14662737)
- ADCYAP1 protein alternative form results in decreased susceptibility to the compound (PMID 14662737)
- Capsaicin inhibits the reaction [ADCYAP1 protein alternative form results in decreased susceptibility to the compound] (PMID 14662737)
- omega-Conotoxin GVIA inhibits the reaction [ADCYAP1 protein alternative form results in decreased susceptibility to the compound] (PMID 14662737)
- [the compound co-treated with EDN1 protein] results in decreased chemical synthesis of 6-Ketoprostaglandin F1 alpha (PMID 16325014)
- [the compound co-treated with EDN1 protein] results in decreased chemical synthesis of Dinoprostone (PMID 16325014)
- TAC1 protein results in decreased activity of the compound (PMID 18463244)
- omega-Conotoxin GVIA inhibits the reaction [VIP protein results in decreased susceptibility to the compound] (PMID 14662737)
- VIP protein results in decreased susceptibility to the compound (PMID 14662737)

Effects on cell and tissue processes:
- the compound results in increased positive regulation of vasoconstriction, in Coronary Vessels (PMID 21375526)
- 3-(4-methylphenylsulfonyl)-2-propenenitrile inhibits the reaction [lipopolysaccharide, Escherichia coli O111 B4 inhibits the reaction [the compound results in increased positive regulation of vasoconstriction]], in Coronary Vessels (PMID 21375526)
- lipopolysaccharide, Escherichia coli O111 B4 inhibits the reaction [the compound results in increased positive regulation of vasoconstriction], in Coronary Vessels (PMID 21375526)
- lipopolysaccharide, Escherichia coli O111 B4 inhibits the reaction [TAC1 protein modified form inhibits the reaction [the compound results in increased positive regulation of vasoconstriction]], in Coronary Vessels (PMID 21375526)
- myricetin inhibits the reaction [the compound results in increased positive regulation of vasoconstriction], in Coronary Vessels (PMID 21375526)
- N-((3-(aminomethyl)phenyl)methyl)ethanimidamide inhibits the reaction [lipopolysaccharide, Escherichia coli O111 B4 inhibits the reaction [the compound results in increased positive regulation of vasoconstriction]], in Coronary Vessels (PMID 21375526)
- quercetin 3-O-glucuronide inhibits the reaction [lipopolysaccharide, Escherichia coli O111 B4 inhibits the reaction [the compound results in increased positive regulation of vasoconstriction]], in Coronary Vessels (PMID 21375526)
- quercetin 3-O-glucuronide inhibits the reaction [lipopolysaccharide, Escherichia coli O111 B4 inhibits the reaction [TAC1 protein modified form inhibits the reaction [the compound results in increased positive regulation of vasoconstriction]]], in Coronary Vessels (PMID 21375526)
- quercetin 3'-sulfate inhibits the reaction [lipopolysaccharide, Escherichia coli O111 B4 inhibits the reaction [the compound results in increased positive regulation of vasoconstriction]], in Coronary Vessels (PMID 21375526)
- quercetin 3'-sulfate inhibits the reaction [lipopolysaccharide, Escherichia coli O111 B4 inhibits the reaction [TAC1 protein modified form inhibits the reaction [the compound results in increased positive regulation of vasoconstriction]]], in Coronary Vessels (PMID 21375526)
- Quercetin inhibits the reaction [lipopolysaccharide, Escherichia coli O111 B4 inhibits the reaction [the compound results in increased positive regulation of vasoconstriction]], in Coronary Vessels (PMID 21375526)
- Quercetin inhibits the reaction [lipopolysaccharide, Escherichia coli O111 B4 inhibits the reaction [TAC1 protein modified form inhibits the reaction [the compound results in increased positive regulation of vasoconstriction]]], in Coronary Vessels (PMID 21375526)
- Quercetin inhibits the reaction [TAC1 protein modified form inhibits the reaction [the compound results in increased positive regulation of vasoconstriction]], in Coronary Vessels (PMID 21375526)
- TAC1 protein modified form inhibits the reaction [the compound results in increased positive regulation of vasoconstriction], in Coronary Vessels (PMID 21375526)
- the compound results in increased vasoconstriction, in Basilar Artery (PMID 27260673)
- the compound results in increased vasoconstriction, in Coronary Vessels (PMID 20050852)
- the compound results in increased vasoconstriction, in Circle of Willis (PMID 27260673)
- 5-(2-ethoxy-5(morpholinylacetyl)phenyl)-1,6-dihydro-1-methyl-3-propyl-7H-pyrazolo(4,3-d)pyrimidin-7-one methanesulphanate monohydrate inhibits the reaction [the compound results in increased vasoconstriction], in Coronary Vessels (PMID 20050852)
- 5-(2-ethoxy-5(morpholinylacetyl)phenyl)-1,6-dihydro-1-methyl-3-propyl-7H-pyrazolo(4,3-d)pyrimidin-7-one methanesulphanate monohydrate promotes the reaction [Nitroprusside inhibits the reaction [the compound results in increased vasoconstriction]], in Coronary Vessels (PMID 20050852)
- Amphetamine inhibits the reaction [Nicotine inhibits the reaction [the compound results in increased vasoconstriction]], in Basilar Artery (PMID 27260673)
- Colforsin inhibits the reaction [the compound results in increased vasoconstriction], in Coronary Vessels (PMID 20050852)
- Dextroamphetamine inhibits the reaction [Nicotine inhibits the reaction [the compound results in increased vasoconstriction]], in Basilar Artery (PMID 27260673)
- Isoproterenol inhibits the reaction [the compound results in increased vasoconstriction], in Basilar Artery (PMID 27260673)
- Ketamine inhibits the reaction [Nicotine inhibits the reaction [the compound results in increased vasoconstriction]], in Basilar Artery (PMID 27260673)
- Ketamine inhibits the reaction [Nicotine inhibits the reaction [the compound results in increased vasoconstriction]], in Circle of Willis (PMID 27260673)
- KNG1 protein inhibits the reaction [the compound results in increased vasoconstriction], in Coronary Vessels (PMID 20050852)
- Methamphetamine inhibits the reaction [Nicotine inhibits the reaction [the compound results in increased vasoconstriction]], in Basilar Artery (PMID 27260673)
- Methamphetamine inhibits the reaction [Nicotine inhibits the reaction [the compound results in increased vasoconstriction]], in Circle of Willis (PMID 27260673)
- Nicotine inhibits the reaction [the compound results in increased vasoconstriction], in Basilar Artery (PMID 27260673)
- Nicotine inhibits the reaction [the compound results in increased vasoconstriction], in Circle of Willis (PMID 27260673)
- Nitroglycerin inhibits the reaction [the compound results in increased vasoconstriction], in Coronary Vessels (PMID 20050852)
- Nitroprusside inhibits the reaction [the compound results in increased vasoconstriction], in Basilar Artery (PMID 27260673)
- Nitroprusside inhibits the reaction [the compound results in increased vasoconstriction], in Coronary Vessels (PMID 20050852)
- N-Methyl-3,4-methylenedioxyamphetamine inhibits the reaction [Nicotine inhibits the reaction [the compound results in increased vasoconstriction]], in Basilar Artery (PMID 27260673)
- piclamilast promotes the reaction [Colforsin inhibits the reaction [the compound results in increased vasoconstriction]], in Coronary Vessels (PMID 20050852)
- quercetin 3'-sulfate inhibits the reaction [the compound results in increased vasoconstriction], in Coronary Vessels (PMID 20050852)
- Quercetin inhibits the reaction [the compound results in increased vasoconstriction], in Coronary Vessels (PMID 20050852)
- Quercetin promotes the reaction [5-(2-ethoxy-5(morpholinylacetyl)phenyl)-1,6-dihydro-1-methyl-3-propyl-7H-pyrazolo(4,3-d)pyrimidin-7-one methanesulphanate monohydrate promotes the reaction [Nitroprusside inhibits the reaction [the compound results in increased vasoconstriction]]], in Coronary Vessels (PMID 20050852)
- Quercetin promotes the reaction [Nitroglycerin inhibits the reaction [the compound results in increased vasoconstriction]], in Coronary Vessels (PMID 20050852)
- Quercetin promotes the reaction [Nitroprusside inhibits the reaction [the compound results in increased vasoconstriction]], in Coronary Vessels (PMID 20050852)
- Tetrodotoxin inhibits the reaction [Nicotine inhibits the reaction [the compound results in increased vasoconstriction]], in Basilar Artery (PMID 27260673)
- Tetrodotoxin inhibits the reaction [Nicotine inhibits the reaction [the compound results in increased vasoconstriction]], in Circle of Willis (PMID 27260673)
- the compound results in decreased vasodilation, in Coronary Vessels (PMID 25576686)
- 1H-(1,2,4)oxadiazolo(4,3-a)quinoxalin-1-one inhibits the reaction [Nitroglycerin inhibits the reaction [the compound results in decreased vasodilation]], in Coronary Vessels (PMID 25576686)
- iberiotoxin inhibits the reaction [the compound results in decreased vasodilation], in Coronary Vessels (PMID 25576686)
- Nitroglycerin inhibits the reaction [the compound results in decreased vasodilation], in Coronary Vessels (PMID 25576686)
- Sulfobromophthalein inhibits the reaction [the compound results in decreased vasodilation], in Coronary Vessels (PMID 25576686)

Compound: 15-Hydroxy-11 alpha,9 alpha-(epoxymethano)prosta-5,13-dienoic Acid (MeSH D019796)
